MNXR196303: pseudooxynicotine oxidase

Reaction: 4-oxo-4-(pyridin-3-yl)butanal + 2 H(+) + methylamine + 2 a reduced c-type cytochrome = 2 an oxidized c-type cytochrome + pseudooxynicotine + H2O
Mass and charge balanced.
Compounds:
- 4-oxo-4-(pyridin-3-yl)butanal (MNXM10233; chebi:66879), C9H9NO2, charge 0, SMILES O=CCCC(=O)C1=CN=CC=C1
- H(+) (MNXM1; mnx:PROTON), H, charge 1, SMILES [H+]
- methylamine (MNXM255; chebi:59338), CH6N, charge 1, SMILES [H]C([H])([H])[N+]([H])([H])[H]
- a reduced c-type cytochrome (MNXM731959; metacycM:Cytochromes-C-Reduced), C34H32FeN4O4S2*2, charge -2, SMILES [*]SC(C)C1=C(C)C2=CC3=C(C(C)S[*])C(C)=C4C=C5C(C)=C(CCC(=O)[O-])C6=[N+]5[Fe-2]5(N7C(=CC1=[N+]25)C(C)=C(CCC(=O)[O-])C7=C6)N43
- an oxidized c-type cytochrome (MNXM230; metacycM:Cytochromes-C-Oxidized), C34H32FeN4O4S2*2, charge -1, SMILES [*]SC(C)C1=C(C)C2=CC3=C(C(C)S[*])C(C)=C4C=C5C(C)=C(CCC(=O)[O-])C6=[N+]5[Fe-]5(N7C(=CC1=[N+]25)C(C)=C(CCC(=O)[O-])C7=C6)N43
- pseudooxynicotine (MNXM97093; chebi:66878), C10H15N2O, charge 1, SMILES C[NH2+]CCCC(=O)C1=CN=CC=C1
- H2O (WATER; mnx:WATER), H2O, charge 0, SMILES [H]O[H]
EC numbers: 1.4.2.3 (pseudooxynicotine oxidase)

The same reaction in each source database:
- MetaCyc RXN-13088: pseudooxynicotine + 2 an oxidized c-type cytochrome + H2O => 4-oxo-4-(pyridin-3-yl)butanal + methylamine + 2 a reduced c-type cytochrome + 2 H+
